ModelSEED biochemistry: EC 1.3.8

60 reactions.

rxn01924 | isobutyryl-CoA dehydrogenase | FADH2 + Methacrylyl-CoA => FAD + Isobutyryl-CoA | EC 1.3.8.-; MetaCyc MEPROPCOA-FAD-RXN; BiGG 2MACOAD; Rhea 31099, 31100, 31101, 31102; also called 2-Methylpropanoyl-CoA:(acceptor) 2,3-oxidoreductase; 2_Methylacyl_CoA_dehydrogenase; Branched-chain acyl-CoA dehydrogenase
rxn17390 | 2-methyl branched chain acyl-CoA dehydrogenase | 2-Methylbutyryl-CoA + ETF-Oxidized <=> Tiglyl-CoA + ETF-Reduced | EC 1.3.8.-, 1.3.8.5; MetaCyc 2-METHYLACYL-COA-DEHYDROGENASE-RXN; also called 2-methyl-branched-chain-enoyl-CoA reductase; 2-methylbutanoyl-CoA:(acceptor) oxidoreductase; 2-methylbutanoyl-CoA:acceptor oxidoreductase; Branched-chain acyl-CoA dehydrogenase
rxn19056 | fatty acyl coenzyme A dehydrogenase | ETF-Oxidized + Saturated-Fatty-Acyl-CoA <=> ETF-Reduced + TRANS-D2-ENOYL-COA | EC 1.3.8.-, 1.3.99.3; MetaCyc ACYLCOADEHYDROG-RXN, LONG-CHAIN-ACYL-COA-DEHYDROGENASE-RXN, RXN-11734, RXN-13449; also called acyl CoA dehydrogenase; acyl coenzyme A dehydrogenase; acyl dehydrogenase; acyl-CoA dehydrogenase
rxn19839 | glutaryl-CoA dehydrogenase | Glutaryl-CoA + ETF-Oxidized <=> Glutaconyl-1-CoA + ETF-Reduced | EC 1.3.8.-; MetaCyc GLUTARYL-COA-DEHYDROG-RXN
rxn20618 | PROPCOASYN-RXN.c | Propionyl-CoA + ETF-Oxidized <=> Acrylyl-CoA + ETF-Reduced | EC 1.3.8.-, 1.3.99.3; MetaCyc PROPCOASYN-RXN
rxn22088 | fatty acyl coenzyme A dehydrogenase | ETF-Oxidized + Saturated-Fatty-Acyl-CoA <=> D2-ENOYL-COA + ETF-Reduced | EC 1.3.8.-, 1.3.99.3; MetaCyc RXN-11734; also called acyl CoA dehydrogenase; acyl coenzyme A dehydrogenase; acyl dehydrogenase; acyl-CoA dehydrogenase
rxn23010 | 3-methylmercaptopropionyl-CoA dehydrogenase | FADH2 + methylthioacryloyl-CoA => FAD + 3-S-methylthiopropionyl-CoA | EC 1.3.8.-; MetaCyc RXN-12572; also called MMPA-CoA dehydrogenase
rxn25007 | RXN-8568.c | NAD + H+ + Propionyl-CoA + ETF-Oxidized <=> NADH + Acrylyl-CoA + ETF-Reduced | EC 1.3.8.-, 1.3.99.3; MetaCyc RXN-8568; not balanced as written (CI:-2)
rxn26011 | 3-methylbutanoyl-CoA:(acceptor) oxidoreductase | Isovaleryl-CoA + ETF-Oxidized <=> Dimethylacryloyl-CoA + ETF-Reduced | EC 1.3.8.-, 1.3.8.4; MetaCyc RXN0-2301; also called 3-methylbutanoyl-CoA:acceptor oxidoreductase; isovaleroyl-coenzyme A dehydrogenase; isovaleryl-CoA dehydrogenase; isovaleryl-coenzyme A dehydrogenase
rxn27993 | isobutyryl-CoA dehydrogenase | FADH2 + Methacrylyl-CoA => FAD + Isobutyryl-CoA | EC 1.3.8.-; MetaCyc MEPROPCOA-FAD-RXN; BiGG 2MACOAD; Rhea 31099, 31100, 31101, 31102; also called 2-Methylpropanoyl-CoA:(acceptor) 2,3-oxidoreductase; 2_Methylacyl_CoA_dehydrogenase; Branched-chain acyl-CoA dehydrogenase; obsolete duplicate of rxn01924
rxn28614 | 3-methylbutanoyl-CoA:(acceptor) oxidoreductase | Isovaleryl-CoA + ETF-Oxidized <=> Dimethylacryloyl-CoA + ETF-Reduced | EC 1.3.8.-, 1.3.8.4; MetaCyc RXN0-2301; also called 3-methylbutanoyl-CoA:acceptor oxidoreductase; isovaleroyl-coenzyme A dehydrogenase; isovaleryl-CoA dehydrogenase; isovaleryl-coenzyme A dehydrogenase; obsolete duplicate of rxn26011
rxn38017 | fatty acyl coenzyme A dehydrogenase | ETF-Oxidized + Saturated-Fatty-Acyl-CoA <=> ETF-Reduced + TRANS-D2-ENOYL-COA | EC 1.3.8.-, 1.3.99.3; MetaCyc ACYLCOADEHYDROG-RXN, LONG-CHAIN-ACYL-COA-DEHYDROGENASE-RXN, RXN-11734, RXN-13449; also called acyl CoA dehydrogenase; acyl coenzyme A dehydrogenase; acyl dehydrogenase; acyl-CoA dehydrogenase; obsolete duplicate of rxn19056, rxn38018, rxn38019
rxn38018 | fatty acyl coenzyme A dehydrogenase | ETF-Oxidized + Saturated-Fatty-Acyl-CoA <=> ETF-Reduced + TRANS-D2-ENOYL-COA | EC 1.3.8.-, 1.3.99.3; MetaCyc ACYLCOADEHYDROG-RXN, LONG-CHAIN-ACYL-COA-DEHYDROGENASE-RXN, RXN-11734, RXN-13449; also called acyl CoA dehydrogenase; acyl coenzyme A dehydrogenase; acyl dehydrogenase; acyl-CoA dehydrogenase; obsolete duplicate of rxn19056, rxn38017, rxn38019
rxn38019 | fatty acyl coenzyme A dehydrogenase | ETF-Oxidized + Saturated-Fatty-Acyl-CoA <=> ETF-Reduced + TRANS-D2-ENOYL-COA | EC 1.3.8.-, 1.3.99.3; MetaCyc ACYLCOADEHYDROG-RXN, LONG-CHAIN-ACYL-COA-DEHYDROGENASE-RXN, RXN-11734, RXN-13449; also called acyl CoA dehydrogenase; acyl coenzyme A dehydrogenase; acyl dehydrogenase; acyl-CoA dehydrogenase; obsolete duplicate of rxn19056, rxn38017, rxn38018
rxn38268 | PROPCOASYN-RXN.e | Propionyl-CoA + ETF-Oxidized <=> Acrylyl-CoA + ETF-Reduced | EC 1.3.8.-, 1.3.99.3; MetaCyc PROPCOASYN-RXN; obsolete duplicate of rxn20618, rxn38269, rxn38270
rxn38269 | PROPCOASYN-RXN.n | Propionyl-CoA + ETF-Oxidized <=> Acrylyl-CoA + ETF-Reduced | EC 1.3.8.-, 1.3.99.3; MetaCyc PROPCOASYN-RXN; obsolete duplicate of rxn20618, rxn38268, rxn38270
rxn38270 | PROPCOASYN-RXN.x | Propionyl-CoA + ETF-Oxidized <=> Acrylyl-CoA + ETF-Reduced | EC 1.3.8.-, 1.3.99.3; MetaCyc PROPCOASYN-RXN; obsolete duplicate of rxn20618, rxn38268, rxn38269
rxn38349 | acyl-CoA dehydrogenase | ETF-Oxidized + Saturated-Fatty-Acyl-CoA <=> D2-ENOYL-COA + ETF-Reduced | EC 1.3.8.-, 1.3.99.3; MetaCyc RXN-11734; also called acyl CoA dehydrogenase; acyl coenzyme A dehydrogenase; acyl dehydrogenase; acyl-CoA:(acceptor) 2,3-oxidoreductase; obsolete duplicate of rxn22088, rxn38350, rxn38351
rxn38350 | acyl-CoA dehydrogenase | ETF-Oxidized + Saturated-Fatty-Acyl-CoA <=> D2-ENOYL-COA + ETF-Reduced | EC 1.3.8.-, 1.3.99.3; MetaCyc RXN-11734; also called acyl CoA dehydrogenase; acyl coenzyme A dehydrogenase; acyl dehydrogenase; acyl-CoA:(acceptor) 2,3-oxidoreductase; obsolete duplicate of rxn22088, rxn38349, rxn38351
rxn38351 | acyl-CoA dehydrogenase | ETF-Oxidized + Saturated-Fatty-Acyl-CoA <=> D2-ENOYL-COA + ETF-Reduced | EC 1.3.8.-, 1.3.99.3; MetaCyc RXN-11734; also called acyl CoA dehydrogenase; acyl coenzyme A dehydrogenase; acyl dehydrogenase; acyl-CoA:(acceptor) 2,3-oxidoreductase; obsolete duplicate of rxn22088, rxn38349, rxn38350
rxn38455 | RXN-8568.e | NAD + H+ + Propionyl-CoA + ETF-Oxidized <=> NADH + Acrylyl-CoA + ETF-Reduced | EC 1.3.8.-, 1.3.99.3; MetaCyc RXN-8568; not balanced as written (CI:-2); obsolete duplicate of rxn25007, rxn38456, rxn38457
rxn38456 | RXN-8568.n | NAD + H+ + Propionyl-CoA + ETF-Oxidized <=> NADH + Acrylyl-CoA + ETF-Reduced | EC 1.3.8.-, 1.3.99.3; MetaCyc RXN-8568; not balanced as written (CI:-2); obsolete duplicate of rxn25007, rxn38455, rxn38457
rxn38457 | RXN-8568.x | NAD + H+ + Propionyl-CoA + ETF-Oxidized <=> NADH + Acrylyl-CoA + ETF-Reduced | EC 1.3.8.-, 1.3.99.3; MetaCyc RXN-8568; not balanced as written (CI:-2); obsolete duplicate of rxn25007, rxn38455, rxn38456
rxn39847 | 4,4'-diapophytoene:FAD oxidoreductase | 3 FADH2 + 4,4'-Diaponeurosporene => 3 FAD + Dehydrosqualene | EC 1.3.8.o; KEGG R07653; MetaCyc RXN-15614; Rhea 42800, 42801, 42802, 42803
rxn40677 | unnamed reaction | ETF-Oxidized + (Z)-11-octadecenoic acyl-CoA <=> ETF-Reduced + (2E,11Z)-octadecenoyl-CoA | EC 1.3.8.-; MetaCyc RXN-17784
rxn40746 | unnamed reaction | Phenylpropanoate + ETF-Oxidized <=> (E)-Cinnamate + ETF-Reduced | EC 1.3.8.M4; MetaCyc RXN-19882
rxn05936 | butanoyl-CoA:electron-transfer flavoprotein 2,3-oxidoreductase | Butyryl-CoA + A <=> Crotonyl-CoA + AH2 | EC 1.3.8.1; KEGG R01178; also called R_butanoyl_CoA_acceptor_2_3_oxidoreductase; not balanced as written (MI:H:-2/N:-1/R:-1)
rxn06334 | (S)-2-methylbutanoyl-CoA:acceptor 2,3-oxidoreductase | 2-Methylbutyryl-CoA + A <=> Tiglyl-CoA + AH2 | EC 1.3.8.1, 1.3.99.12, 1.3.99.3; KEGG R03172, R03173; also called 2-Methylbutanoyl-CoA:(acceptor) oxidoreductase; not balanced as written (MI:H:-2/N:-1/R:-1)
rxn14277 | 2-methylpropanoyl-CoA:(acceptor) 2,3-oxidoreductase | Isobutyryl-CoA + A <=> Methacrylyl-CoA + AH2 | EC 1.3.8.1, 1.3.99.-, 1.3.99.12, 1.3.99.3; KEGG R02661; not balanced as written (MI:H:-2/N:-1/R:-1)
rxn15392 | 2-Methylbutanoyl-CoA:(acceptor) oxidoreductase | 2-Methylbutyryl-CoA + A <=> Tiglyl-CoA + AH2 | EC 1.3.8.1, 1.3.99.12, 1.3.99.3; KEGG R03172, R03173; also called (S)-2-methylbutanoyl-CoA:acceptor 2,3-oxidoreductase; not balanced as written (MI:H:-2/N:-1/R:-1); obsolete duplicate of rxn06334
rxn19247 | short-chain acyl-coenzyme A dehydrogenase | Butyryl-CoA + ETF-Oxidized <=> Crotonyl-CoA + ETF-Reduced | EC 1.3.8.1; MetaCyc BUTYRYL-COA-DEHYDROGENASE-RXN; also called 3-hydroxyacyl CoA reductase; butanoyl-CoA:(acceptor) 2,3-oxidoreductase; butanoyl-CoA:electron-transfer flavoprotein 2,3-oxidoreductase; butyryl coenzyme A dehydrogenase
rxn31413 | R_butanoyl_CoA_acceptor_2_3_oxidoreductase | Butyryl-CoA + A <=> Crotonyl-CoA + AH2 | EC 1.3.8.1; KEGG R01178; also called butanoyl-CoA:electron-transfer flavoprotein 2,3-oxidoreductase; not balanced as written (MI:H:-2/N:-1/R:-1); obsolete duplicate of rxn05936
rxn37728 | RXN-13449.c | ETF-Oxidized + Short-Chain-234-Saturated-acyl-CoAs <=> ETF-Reduced + Short-Chain-Trans-23-Dehydroacyl-CoA | EC 1.3.8.1; not balanced as written (CPDFORMERROR)
rxn07468 | 4,4'-diapophytoene:FAD oxidoreductase | Dehydrosqualene => 6 H+ + 4,4'-Diaponeurosporene | EC 1.3.8.2; KEGG R07653; not balanced as written (CI:6)
rxn16536 | 4,4'-diapophytoene:FAD oxidoreductase | 4 FADH2 + 4,4'-Diapolycopene => 4 FAD + Dehydrosqualene | EC 1.3.8.2; KEGG R09690; MetaCyc RXN-12224; Rhea 31391, 31392, 31393, 31394; also called 15-cis-4,4'-diapophytoene:FAD oxidoreductase; 4,4'-diapophytoene desaturase; CrtN; dehydrosqualene desaturase
rxn16565 | 4,4'-diapophytoene:FAD oxidoreductase | FADH2 + 4,4'-Diapophytofluene => FAD + Dehydrosqualene | EC 1.3.8.2; KEGG R09719; MetaCyc RXN-9303; Rhea 31395, 31396, 31397, 31398; also called 15-cis-4,4'-diapophytoene:FAD oxidoreductase; 4,4'-diapophytoene desaturase; CrtN; dehydrosqualene desaturase
rxn16592 | 4,4'-diapophytoene:FAD oxidoreductase | FADH2 + 4,4'-Diapo-zeta-carotene => FAD + 4,4'-Diapophytofluene | EC 1.3.8.2; KEGG R09744; MetaCyc RXN-9304; Rhea 31399, 31400, 31401, 31402; also called 15-cis-4,4'-diapophytoene:FAD oxidoreductase; 4,4'-diapophytoene desaturase; CrtN; dehydrosqualene desaturase
rxn16593 | 4,4'-diapophytoene:FAD oxidoreductase | FADH2 + 4,4'-Diaponeurosporene => FAD + 4,4'-Diapo-zeta-carotene | EC 1.3.8.2; KEGG R09745; MetaCyc RXN-9305; Rhea 31403, 31404, 31405, 31406; also called 15-cis-4,4'-diapophytoene:FAD oxidoreductase; 4,4'-diapophytoene desaturase; CrtN; dehydrosqualene desaturase
rxn16594 | 4,4'-diapophytoene:FAD oxidoreductase | FADH2 + 4,4'-Diapolycopene => FAD + 4,4'-Diaponeurosporene | EC 1.3.8.2; KEGG R09746; MetaCyc RXN-12258; Rhea 31407, 31408, 31409, 31410; also called 15-cis-4,4'-diapophytoene:FAD oxidoreductase; 4,4'-diapophytoene desaturase; CrtN; dehydrosqualene desaturase
rxn06940 | (R)-benzylsuccinyl-CoA:electron transfer flavoprotein oxidoreductase | Benzylsuccinyl-CoA + 2 Electron-transferring flavoprotein <=> E-Phenylitaconyl-CoA + 2 Reduced electron-transferring flavoprotein | EC 1.3.8.3, 1.3.99.21; KEGG R05584; not balanced as written (CPDFORMERROR)
rxn25055 | (R)-benzylsuccinyl-CoA dehydrogenase | 2 H+ + Benzylsuccinyl-CoA + 2 ETF-Oxidized <=> E-Phenylitaconyl-CoA + 2 ETF-Reduced | EC 1.3.8.3; MetaCyc RXN-865; also called (R)-benzylsuccinyl-CoA:(acceptor) oxidoreductase; (R)-benzylsuccinyl-CoA:acceptor oxidoreductase; BbsG; not balanced as written (CI:-2)
rxn46187 | unnamed reaction | Benzylsuccinyl-CoA + ETF-Oxidized <=> E-Phenylitaconyl-CoA + ETF-Reduced | EC 1.3.8.3; MetaCyc RXN-865
rxn02866 | 3-methylbutanoyl-CoA:(acceptor) 2,3-oxidoreductase | FADH2 + Dimethylacryloyl-CoA => FAD + Isovaleryl-CoA | EC 1.3.8.4, 1.3.99.10, 1.3.99.3; KEGG R04095; BiGG MBCOAi; also called 3-methylbutanoyl-CoA:electron-transfer flavoprotein 2,3-oxidoreductase; Isovaleryl-CoA dehydrogenase
rxn06585 | 3-Methylbutanoyl-CoA:(acceptor) oxidoreductase | Isovaleryl-CoA + A <=> Dimethylacryloyl-CoA + AH2 | EC 1.3.8.4; KEGG R04096; also called R_3_Methylbutanoyl_CoA_acceptor__oxidoreductase; not balanced as written (MI:H:-2/N:-1/R:-1)
rxn27956 | Isovaleryl-CoA dehydrogenase | FADH2 + Dimethylacryloyl-CoA => FAD + Isovaleryl-CoA | EC 1.3.8.4, 1.3.99.10, 1.3.99.3; KEGG R04095; BiGG MBCOAi; also called 3-Methylbutanoyl-CoA:(acceptor) 2,3-oxidoreductase; 3-methylbutanoyl-CoA:(acceptor) 2,3-oxidoreductase; 3-methylbutanoyl-CoA:electron-transfer flavoprotein 2,3-oxidoreductase; obsolete duplicate of rxn02866
rxn31446 | R_3_Methylbutanoyl_CoA__acceptor__oxidoreductase | Isovaleryl-CoA + A <=> Dimethylacryloyl-CoA + AH2 | EC 1.3.8.4; KEGG R04096; also called 3-Methylbutanoyl-CoA:(acceptor) oxidoreductase; R_3_Methylbutanoyl_CoA_acceptor__oxidoreductase; not balanced as written (MI:H:-2/N:-1/R:-1); obsolete duplicate of rxn06585
rxn39380 | 2-methyl-branched-chain-acyl-CoA:electron-transfer flavoprotein 2-oxidoreductase | 2-Methylbutyryl-CoA + Electron-transferring flavoprotein <=> H+ + Tiglyl-CoA + Reduced electron-transferring flavoprotein | EC 1.3.8.5; KEGG R03169; not balanced as written (CPDFORMERROR)
rxn19840 | glutaryl coenzyme A dehydrogenase | H+ + Glutaryl-CoA + ETF-Oxidized <=> CO2 + Crotonyl-CoA + ETF-Reduced | EC 1.3.8.6; MetaCyc GLUTARYL-COA-DEHYDROGENASE-RXN; also called glutaryl-CoA dehydrogenase; glutaryl-CoA:(acceptor) 2,3-oxidoreductase (decarboxylating); glutaryl-CoA:acceptor 2,3-oxidoreductase (decarboxylating)
rxn37738 | decanoyl-CoA dehydrogenase | Decanoyl-CoA + ETF-Oxidized <=> (2E)-Decenoyl-CoA + ETF-Reduced | EC 1.3.8.7; MetaCyc RXN-13615
rxn42295 | hexanoyl-CoA dehydrogenase | Hexanoyl-CoA + ETF-Oxidized <=> (2E)-Hexenoyl-CoA + ETF-Reduced | EC 1.3.8.7; MetaCyc RXN-14278
rxn39265 | acyl-CoA:electron-transfer flavoprotein 2,3-oxidoreductase | Acyl-CoA + Electron-transferring flavoprotein <=> Dehydroacyl-CoA + Reduced electron-transferring flavoprotein | EC 1.3.8.8; KEGG R00392; not balanced as written (CPDFORMERROR)
rxn42008 | unnamed reaction | Myristoyl-CoA + ETF-Oxidized <=> (2E)-Tetradecenoyl-CoA + ETF-Reduced | EC 1.3.8.8; MetaCyc RXN-14131
rxn41545 | unnamed reaction | ETF-Oxidized + Very-long-Chain-234-Saturated-acyl-CoAs <=> ETF-Reduced + Very-Long-Chain-Trans-23-Dehydroacyl-CoA | EC 1.3.8.9; MetaCyc RXN-13451
rxn39933 | cyclohex-1-ene-1-carbonyl-CoA:electron transfer flavoprotein oxidoreductase | Cyclohex-1-ene-1-carboxyl-CoA + Electron-transferring flavoprotein <=> Cyclohexa-1,5-dienecarbonyl-CoA + Reduced electron-transferring flavoprotein | EC 1.3.8.10; KEGG R09252; not balanced as written (CPDFORMERROR)
rxn45524 | unnamed reaction | Cyclohex-1-ene-1-carboxyl-CoA + ETF-Oxidized <=> Cyclohexa-1,5-dienecarbonyl-CoA + ETF-Reduced | EC 1.3.8.10; MetaCyc R265-RXN
rxn40353 | cyclohexane-1-carbonyl-CoA:electron transfer flavoprotein oxidoreductase | Cyclohexane-1-carboxyl-CoA + Electron-transferring flavoprotein <=> Cyclohex-1-ene-1-carboxyl-CoA + Reduced electron-transferring flavoprotein | EC 1.3.8.11; KEGG R10601; not balanced as written (CPDFORMERROR)
rxn45019 | unnamed reaction | Cyclohexane-1-carboxyl-CoA + ETF-Oxidized <=> Cyclohex-1-ene-1-carboxyl-CoA + ETF-Reduced | EC 1.3.8.11; MetaCyc R282-RXN
rxn42705 | unnamed reaction | (2S)-Methylsuccinyl-CoA + ETF-Oxidized <=> Mesaconyl-CoA + ETF-Reduced | EC 1.3.8.12; MetaCyc RXN-8959
rxn42564 | unnamed reaction | gamma-butyrobetainyl-CoA + ETF-Oxidized <=> crotonobetainyl-CoA + ETF-Reduced | EC 1.3.8.13; MetaCyc CROBETREDUCT-RXN
rxn41746 | unnamed reaction | 2 ETF-Oxidized + Bmp1-L-proline <=> H+ + 2 ETF-Reduced + Bmp1-pyrrole-2-carboxylate | EC 1.3.8.14; MetaCyc RXN-19071